Particle clearance enabled by stab1/stab2 (D. rerio)
Organism: Danio rerio
Type: Gene Ontology causal activity model

Activities:
1. scavenger receptor activity, enabled by stab1 [genetic interaction, mutant phenotype: PMID 33838334]
2. scavenger receptor activity, enabled by stab2 [genetic interaction, mutant phenotype: PMID 33838334]

Gene products: stab1, stab2